# tripartite motif-containing protein 29
KEGG ortholog K12010
Symbol: TRIM29, ATDC

Functional classification:
* KEGG Orthology (KO) > Brite Hierarchies > Protein families: genetic information processing > Ubiquitin system
* Ubiquitin system > Ubiquitin ligases (E3) > Single Ring-finger type E3 > TRIM/RBCC proteins

Genes in model organisms:
* Homo sapiens (human): TRIM29
* Mus musculus (house mouse): Trim29
* Rattus norvegicus (rat): Trim29

References:
* Wang L et al. ATDC/TRIM29 phosphorylation by ATM/MAPKAP kinase 2 mediates radioresistance in pancreatic cancer cells. Cancer Res 74:1778-88 (2014) doi:10.1158/0008-5472.CAN-13-2289
